mmu-miR-146a-5p
Mus musculus, miRTarBase

Content: experimentally tested microRNA to target interactions; genes are those of the organism named

Repressed targets with strong evidence (23):
- Camk2d (calcium/calmodulin-dependent protein kinase II, delta): Luciferase reporter assay, Microarray, qRT-PCR, Western blot; PMID 28383548
- Nos2 (nitric oxide synthase 2, inducible): Western blot; PMID 18791161
- Wnt1 (WNT family member 1): Immunohistochemistry, Luciferase reporter assay, Microarray, qRT-PCR, Western blot (site 5'GGAACGCUCUCUUCCAGUUCUCA3', 5'GAACGCUCUCUUCCGACGAGTCG3'); PMID 26537990
- Hes1 (hes family bHLH transcription factor 1): qRT-PCR, Western blot; PMID 26800097
- Ppp3r2 (protein phosphatase 3, regulatory subunit B, alpha isoform (calcineurin B, type II)): Luciferase reporter assay, Microarray, qRT-PCR, Western blot; PMID 28383548
- Rc3h1 (RING CCCH (C3H) domains 1): In situ hybridization, Luciferase reporter assay, Northern blot, qRT-PCR, Western blot; PMID 25697406
- Irak2 (interleukin-1 receptor-associated kinase 2): Luciferase reporter assay, Western blot (site GCCCCCAAACCUCUUAGUUCUCC, GCCGGUGUCUCCGCAAGUUCUCA); PMID 19596990
- Tgif1 (TGFB-induced factor homeobox 1): Luciferase reporter assay, Microarray, qRT-PCR, Western blot; PMID 28383548
- Pln (phospholamban): ELISA, , Luciferase reporter assay, Microarray, qRT-PCR, Western blotting; ELISA, , Luciferase reporter assay, Microarray, qRT-PCR, Western blotting (site ACUAAGUGUUCUUCAGUUCUCC); PMID 31507414
- Ank2 (ankyrin 2, brain): ELISA, , Luciferase reporter assay, Microarray, qRT-PCR, Western blotting; ELISA, , Luciferase reporter assay, Microarray, qRT-PCR, Western blotting (site CAAAUGAGGAGCUGCCCAGUUCUCA); PMID 31507414
- Traf6 (TNF receptor-associated factor 6): Immunoblot, Luciferase reporter assay, qRT-PCR, Western blot; Luciferase reporter assay, Western blot, qRT-PCR (site gaUCCUGGAAGGCUUAAGUUCUCa); ELISA, qRT-PCR, Luciferase reporter assay, Western blot (site UUGGGUAC--CUUAAGUCAAGAGU, UUGGGUACCUUAAG--UCAAGAGU); Western blot, Immunoblot, Luciferase reporter assay, qRT-PCR, Other, ELISA; PMID 20850013, 24358114, 25957028, 19596990, 22851573, 28242958, 23252865; qRT-PCR, Western blot; PMID 27025258
- Irak1 (interleukin-1 receptor-associated kinase 1): Immunoblot, Luciferase reporter assay, qRT-PCR, Western blot; Western blot, Immunoblot, Luciferase reporter assay, qRT-PCR, Other; PMID 20850013, 28242958, 19596990, 18791161, 23252865; Luciferase reporter assay, Western blot, qRT-PCR; qRT-PCR, Luciferase reporter assay, Western blot; PMID 24358114, 22851573
- Ifng (interferon gamma): Western blot; PMID 18791161
- Wnt5a (WNT family member 5A): Immunohistochemistry, Luciferase reporter assay, Microarray, qRT-PCR, Western blot (site 5'UUCCUGCCCAUGGCCAGUUCUCUCC3', 5'UUCCUGCCCAUGGCCGAGCAGTCC3'); PMID 26537990
- Med1 (mediator complex subunit 1): Luciferase reporter assay (site gaauuaauaguucucc, caacagaaguucuca); PMID 23221399
- Hipk3 (homeodomain interacting protein kinase 3): Western blotting, Immunohistochemistry (IHC), qRT-PCR, ELISA (site UAUCAUAAAGAGAGAUCAAGAGU); PMID 35434020
- Pparg (peroxisome proliferator activated receptor gamma): qRT-PCR, Western blot; PMID 26800097
- Rnf11 (ring finger protein 11): Luciferase reporter assay; PMID 23345523
- Egr1 (early growth response 1): Flow, Luciferase reporter assay, Next Generation Sequencing (NGS), qRT-PCR, Western blot; PMID 25906746
- Relb (Relb proto-oncogene, NFKB subunit): Flow, GFP reporter assay, Immunofluorescence, Luciferase reporter assay, qRT-PCR (site AGGCAGTGGATTGTTCAGTTTTCc); PMID 22545247
- Stat1 (signal transducer and activator of transcription 1): Immunoblot, Luciferase reporter assay, qRT-PCR, Western blot; PMID 20850013
- Map1b (microtubule-associated protein 1B): Luciferase reporter assay, Western blot (site ugcaagucacugaUAGUUCUCa, ugcaagucacugaUUCAAGAGa); Luciferase reporter assay, Western blot; PMID 23699512
- Notch1 (notch 1): Luciferase reporter assay (site CAAGAAAATAAACTAGTTCTCA); Luciferase reporter assay (site AGUUCUC); Luciferase reporter assay, qRT-PCR, Western blot (site CCAAGAAAAUAAACUAGUUCUCA); Luciferase reporter assay, qRT-PCR, Western blot; PMID 21730286, 26199426, 31796120, 26800097

Weak evidence from HITS-CLIP, PMID 19536157 (1):
- Camk2a (calcium/calmodulin-dependent protein kinase II alpha)

Weak evidence from HITS-CLIP, PMID 21258322 (2):
Slc47a1 Gpr157

Weak evidence from HITS-CLIP, PMID 23142080 (4):
Ndor1 Rsad2 Sgk3 Tnni1

Weak evidence from HITS-CLIP, PMID 25083871 (3):
Mllt3, Cd93, Nrp2
